Pathway: NAD(+) biosynthesis
Organism: Arabidopsis thaliana (Mouse-ear cress)

Class: Cofactor biosynthesis

Sub-pathway: NAD(+) from nicotinamide D-ribonucleotide
Step 1 of 1: Nicotinamide/nicotinic acid mononucleotide adenylyltransferase, gene NMNAT (At5g55810), UniProt F4K687, EC 2.7.7.1, 2.7.7.18
  beta-nicotinamide D-ribonucleotide + ATP + H(+) = diphosphate + NAD(+) [RHEA:21360]
  nicotinate beta-D-ribonucleotide + ATP + H(+) = deamido-NAD(+) + diphosphate [RHEA:22860]
  Cofactors: a divalent metal cation
  Location: Nucleus
  Evidence for the pathway: by similarity

Sub-pathway: iminoaspartate from L-aspartate (oxidase route)
Step 1 of 1: L-aspartate oxidase, chloroplastic, gene AO (At5g14760), UniProt Q94AY1, EC 1.4.3.16
  L-aspartate + O2 = iminosuccinate + H2O2 [RHEA:25876] PMID:16698895
  Cofactors: FAD
  Location: Plastid, chloroplast
  Evidence for the pathway: experimental (PMID:16698895)

Sub-pathway: nicotinate D-ribonucleotide from nicotinate
Step 1 of 1: Nicotinate phosphoribosyltransferase 1, gene NAPRT1 (At4g36940), UniProt Q8RWM2, EC 6.3.4.21
  5-phospho-alpha-D-ribose 1-diphosphate + nicotinate + ATP + H2O = nicotinate beta-D-ribonucleotide + ADP + phosphate + diphosphate [RHEA:36163]
  Cofactors: Mg(2+), Mn(2+)
  Evidence for the pathway: by similarity
Step 1 of 1: Nicotinate phosphoribosyltransferase 2, gene NAPRT2 (At2g23420), UniProt Q84WV8, EC 6.3.4.21
  5-phospho-alpha-D-ribose 1-diphosphate + nicotinate + ATP + H2O = nicotinate beta-D-ribonucleotide + ADP + phosphate + diphosphate [RHEA:36163]
  Cofactors: Mg(2+), Mn(2+)
  Function: Catalyzes the first step in the biosynthesis of NAD from nicotinic acid, the ATP-dependent synthesis of beta-nicotinate D-ribonucleotide from nicotinate and 5-phospho-D-ribose 1-phosphate. Helps prevent cellular oxidative stress via its role in NAD biosynthesis.
  Evidence for the pathway: by similarity

Sub-pathway: quinolinate from iminoaspartate
Step 1 of 1: Quinolinate synthase, chloroplastic, gene QS (At5g50210), UniProt Q9FGS4, EC 2.5.1.72
  iminosuccinate + dihydroxyacetone phosphate = quinolinate + phosphate + 2 H2O + H(+) [RHEA:25888] PMID:17452319, PMID:18978034
  Cofactors: [4Fe-4S] cluster
  Location: Plastid, chloroplast
  Evidence for the pathway: experimental (PMID:17452319, PMID:18978034)

Sub-pathway: nicotinate D-ribonucleotide from quinolinate
Step 1 of 1: Nicotinate-nucleotide pyrophosphorylase [carboxylating], chloroplastic, gene QPT (At2g01350), UniProt Q9ZU32, EC 2.4.2.19
  quinolinate + 5-phospho-alpha-D-ribose 1-diphosphate + 2 H(+) => nicotinate beta-D-ribonucleotide + CO2 + diphosphate [RHEA:12733] PMID:16698895
  Location: Plastid, chloroplast
  Evidence for the pathway: curator inference

Sub-pathway: deamido-NAD(+) from nicotinate D-ribonucleotide
Step 1 of 1: Nicotinamide/nicotinic acid mononucleotide adenylyltransferase, gene NMNAT (At5g55810), UniProt F4K687, EC 2.7.7.1, 2.7.7.18
  beta-nicotinamide D-ribonucleotide + ATP + H(+) = diphosphate + NAD(+) [RHEA:21360]
  nicotinate beta-D-ribonucleotide + ATP + H(+) = deamido-NAD(+) + diphosphate [RHEA:22860]
  Cofactors: a divalent metal cation
  Location: Nucleus
  Evidence for the pathway: by similarity

Sub-pathway: NAD(+) from deamido-NAD(+) (L-Gln route)
Step 1 of 1: Glutamine-dependent NAD(+) synthetase, gene At1g55090, UniProt Q9C723, EC 6.3.5.1
  deamido-NAD(+) + L-glutamine + ATP + H2O = L-glutamate + AMP + diphosphate + NAD(+) + H(+) [RHEA:24384]
